EC 1.17.4.4: vitamin-K-epoxide reductase (warfarin-sensitive) (BRENDA) (part 7 of 7)

Names used (continued):
- warfarin sensitive vitamin K 2,3-epoxide reductase; Rattus norvegicus [Wallin 2003]
- warfarin-sensitive vitamin K1 2,3-epoxide reductase; Mus musculus, Homo sapiens, Sus scrofa, Bos taurus, Ovis aries, Canis lupus familiaris, Equus caballus [Wilson 2003]

References:
[Wallin 2003] Wallin, R.; Sane, D.C.; Hutson, S.M. Vitamin K 2,3-epoxide reductase and the vitamin K-dependent gamma-carboxylation system (2003), Thromb. Res., 108, 221-226.
[Wilson 2003] Wilson, C.R.; Sauer, J.M.; Carlson, G.P.; Wallin, R.; Ward, M.P.; Hooser, S.B. Species comparison of vitamin K1 2,3-epoxide reductase activity in vitro: kinetics and warfarin inhibition (2003), Toxicology, 189, 191-198.